lipoma-prefererred partner
KEGG ortholog K16676
Symbol: LPP

Pathways
* Hippo signaling pathway - fly (map04391)

Diseases
* Acute myeloid leukemia (H00003)

Genes in model organisms
* Homo sapiens (human): LPP
* Mus musculus (house mouse): Lpp
* Drosophila melanogaster (fruit fly): Zyx
* Caenorhabditis elegans (nematode): zyx-1
* Rattus norvegicus (rat): Lpp
* Danio rerio (zebrafish): lpp

References
* Grunewald TG et al. Cell Adhesion and Transcriptional Activity - Defining the Role of the Novel Protooncogene LPP. Transl Oncol 2:107-16 (2009) doi:10.1593/tlo.09112
* Rauskolb C et al. Zyxin links fat signaling to the hippo pathway. PLoS Biol 9:e1000624 (2011) doi:10.1371/journal.pbio.1000624
* Petit MM et al. LPP, the preferred fusion partner gene of HMGIC in lipomas, is a novel member of the LIM protein gene family. Genomics 36:118-29 (1996) PMID:8812423
